# Simeprevir (JAN/USAN)
KEGG drug D10081

## Properties
- Formula: C38H47N5O7S2
- Exact mass: 749.2917
- Mol weight: 749.9391

## Efficacy
- Antiviral, Protease inhibitor

## Targets
- HCV NS3/4A protease

## Pathways of the targets
- Viral genome structure (ko03230)
- Viral replication (ko03240)
- Hepatitis C (ko05160)

## Metabolism
- Enzyme: CYP3A
- Transporter: ABCB1, SLCO1B1

## Interactions
- CYP inhibition: CYP3A
- Transporter inhibition: ABCB1, SLCO1B1, ABCG2

## Class
- Antiviral
- DG03198  Anti-HCV agent
- DG02001  HCV NS3/4A protease inhibitor
- Metabolizing enzyme substrate
- DG01633  CYP3A/CYP3A4 substrate
- Metabolizing enzyme inhibitor
- DG02852  CYP3A/CYP3A4 inhibitor
- Transporter substrate
- DG01665  ABCB1 substrate
- DG02856  SLCO1B1 substrate
- Transporter inhibitor
- DG01622  ABCB1 inhibitor
- DG02862  ABCG2 inhibitor
- DG02865  SLCO1B1 inhibitor

## Classification
- Anatomical Therapeutic Chemical (ATC) classification > J ANTIINFECTIVES FOR SYSTEMIC USE > J05 ANTIVIRALS FOR SYSTEMIC USE > J05A DIRECT ACTING ANTIVIRALS > J05AP Antivirals for treatment of HCV infections > J05AP05 Simeprevir
- Drug groups > Antiviral > DG03198  Anti-HCV agent > DG02001  HCV NS3/4A protease inhibitor > DG01246  Simeprevir
- Drug groups > Metabolizing enzyme substrate > DG01633  CYP3A/CYP3A4 substrate > DG01246  Simeprevir
- Drug groups > Metabolizing enzyme inhibitor > DG02852  CYP3A/CYP3A4 inhibitor > DG01246  Simeprevir
- Drug groups > Transporter substrate > DG01665  ABCB1 substrate > DG01246  Simeprevir
- Drug groups > Transporter substrate > DG02856  SLCO1B1 substrate > DG01246  Simeprevir
- Drug groups > Transporter inhibitor > DG01622  ABCB1 inhibitor > DG01246  Simeprevir
- Drug groups > Transporter inhibitor > DG02862  ABCG2 inhibitor > DG01246  Simeprevir
- Drug groups > Transporter inhibitor > DG02865  SLCO1B1 inhibitor > DG01246  Simeprevir
- Antimicrobials > Antivirals > Polyprotein cleavage inhibitor > HCV NS3/4A inhibitor
- Drug metabolizing enzymes and transporters [br08309.html] > Drug metabolizing enzymes
- Drug metabolizing enzymes and transporters [br08309.html] > Drug transporters

## Comment
- Macrocyclic antivirus
- Direct-acting antiviral (DAA)
- Treatment of hepatitis C
- ATC code: J05AP05
- Chemical structure group: DG01246

## Cross-references
- CAS: 923604-59-5
- PubChem: 135626801
- LigandBox: D10081
